SOK2 regulon (part 2 of 2)
Saccharomyces cerevisiae S288c, YEASTRACT+

Systematic name: YMR016C
Product: Sok2p
Targets: 2566 genes: 1059 with DNA binding evidence, 1992 with expression evidence, 485 with both
Sign: positive means that the factor raises the gene's expression

Microarray analysis - WT vs TF Deletion (indirect evidence; Váchová 2004, PMID 15229222). Strain BY4742. Condition: Second acidic phase (day 21): Giant colonies grown on GM solid agar (1% yeast extract, 3% glycerol, 2% agar, 30 mM CaCl2) at room temperature; colonies harvested at day 21, corresponding to the second acidic phase. Genes negatively regulated (53):
VID24, SND3, YSY6, THR4, PSA1, NOP1, CPP3, KRS1, NRG1, BAP3, IPT1, UBC13, CCW22, GNP1, PMP2, GPP2, RGI1, OLE1, SCW11, FMP48, TPO2, SCW4, VMA10, DSE2, VHR1,
CAP2, STS1, TOH1, IME1, PIR1, TEF4, MSN4, MET14, CCW12, YPS1, NCW2, YEF3, CTS1, YLR294C, PUN1, ADI1, NCW1, DIA1, NPT1, RPB10, RCN2, YOR309C, SNC2, GDH1, FIT2,
YOR385W, TPO3, RCR1

Microarray analysis - WT vs TF Deletion (indirect evidence; Váchová 2004, PMID 15229222). Strain BY4742. Condition: Early first acidic phase (day 4): Giant colonies grown on GM solid agar (1% yeast extract, 3% glycerol, 2% agar, 30 mM CaCl2) at room temperature; colonies harvested at day 4, corresponding to the early first acidic phase. Genes negatively regulated (55):
ICS2, SMY2, HMLALPHA1, HMRA2, AAD3, RTN2, YDL124W, NRG1, IPT1, YDR248C, COM2, YFR035C, YFR057W, LCL3, TIF4632, RIM8, NQM1, FMP48, RTS3, SPS100, YHR140W, EPS1, GEA1, NUP85, IME1,
YJR096W, PIR3, ICT1, YPS1, YLR162W, NCW2, YLR257W, KAP95, ADI1, LAF1, YMR153C-A, ALD2, DIA1, ERR3, PDR16, CHS1, CMK2, HMS1, PEP12, TPO4, YOR385W, TAH18, AQY1, PKC1, YBR032W,
HSP26, PFF1, SLM4, TDH1, YLR035C-A

Microarray analysis - WT vs TF Deletion (indirect evidence; Váchová 2004, PMID 15229222). Strain BY4742. Condition: Middle first acidic phase (day 7): Giant colonies grown on GM solid agar (1% yeast extract, 3% glycerol, 2% agar, 30 mM CaCl2) at room temperature; colonies harvested at day 7, corresponding to the middle first acidic phase. Genes negatively regulated (57):
ICS2, MATALPHA2, HMRA2, SOR2, PST1, FMP16, IPT1, YDR222W, PHM8, MXR1, RGI1, COM2, YER188W, TOS3, RCK1, YGR035C, SCM4, FMP48, YGR069W, CTT1, TPO2, RIE1, WSC4, YHR140W, TOH1,
IME1, AAD10, MSN4, SFK1, YKR040C, YPS1, NCW2, STP3, ADI1, LAF1, ICY1, DIA1, PDR16, SLZ1, CHS1, DUG3, YNL143C, DBP2, CMK2, TMC1, YOR062C, BAG7, YOR186W, TPO4, YOR338W,
TYE7, YOR385W, CIP1, GLN1, RPS23B, TPO3, RCR1

Microarray analysis - WT vs TF Deletion (indirect evidence; Váchová 2004, PMID 15229222). Strain BY4742. Condition: Neutral phase (day 11): Giant colonies grown on GM solid agar (1% yeast extract, 3% glycerol, 2% agar, 30 mM CaCl2) at room temperature; colonies harvested at day 11, corresponding to the neutral phase. Genes positively regulated (131):
NGR1, ARO4, SUL1, MGR1, HIS4, ILV6, ADY2, CDC39, GGC1, SEC31, CDC36, DHH1, LUC7, NDE2, ARO1, LYS4, SWM1, HIM1, YDR341C, ATO3, EFT2, ADE8, DFM1, UTP6, SPP41,
VPS3, YEL077C, SIT1, IES6, FMP52, NUG1, ICL1, ARG56, LDM1, FTR1, YER152C, TMT1, ZRT1, ADE57, POX1, ARO8, MET13, TRP5, ALK1, LEU1, YGR025W, YGR067C, GPC1, ADE3, AMA1,
PEX21, STE20, ARG4, RRM3, CUP1-1, PAN5, BAT1, YHR214W-A, YIL177C, SIM1, HIS5, LYS12, INA22, LYS1, YJL225C, PHO90, ILV3, SFC1, CPA2, MET5, BAT2, YJR154W, SRY1, JEN1, OCT1,
DEF1, MIC60, UTH1, PCK1, SIR1, THI73, SHM2, YLR162W, ILV5, TAF13, YML090W, DUS1, CAT2, YML003W, ARG7, ADE17, MLH1, KRE1, MGS1, SLZ1, MLS1, LEU4, ATO2, LYS9, AAD15,
ADH1, ARG1, TMA46, NUP1, MED4, FYV12, SRL1, YOR248W, ALA1, YOR376W, FIT3, FUM1, CUB1, YTA6, MUK1, CIT3, PDH1, YMC1, GDH3, ACS1, FLC2, ADE1, YAR047C, YBL113C, TIP1,
MIS1, SIP4, ARG3, PRY1, MRPL8, YRF1-8

Microarray analysis - WT vs TF Deletion (indirect evidence; Váchová 2004, PMID 15229222). Strain BY4742. Condition: Middle first acidic phase (day 7): Giant colonies grown on GM solid agar (1% yeast extract, 3% glycerol, 2% agar, 30 mM CaCl2) at room temperature; colonies harvested at day 7, corresponding to the middle first acidic phase. Genes positively regulated (59):
SDS24, FMP45, SUM1, RAD34, FIT1, SIT1, CIN8, GDA1, GLC3, FMP52, YER084W, FTR1, YER152C, YFL067W, YFR018C, POX1, YHL049C, ARN2, CUP1-1, CUP1-2, YHR218W, YHR219W, SUC2, OM45, SEC24,
RGI2, INO1, RAV1, OPI3, MIR1, NNK1, DIP2, ACE2, YLR162W, YLR339C, YML119W, HOF1, ATP25, KRE1, BXI1, YNL190W, SHR5, IZH4, MAM3, LPX1, SRL1, FAA1, PYK2, PUT4, FIT3,
SVS1, MET12, LOA1, GDH3, ATS1, CSG2, TIP1, PRY1, SMC3

Microarray analysis - WT vs TF Deletion (indirect evidence; Váchová 2004, PMID 15229222). Strain BY4742. Condition: Alkali / abortive alkali phase (day 13): Giant colonies grown on GM solid agar (1% yeast extract, 3% glycerol, 2% agar, 30 mM CaCl2) at room temperature; colonies harvested at day 13, corresponding to the fully developed alkali phase in WT and the abortive alkali phase in the sok2 deletion mutant. Genes positively regulated (52):
PHO89, ADY2, YDL218W, ATO3, FIT1, FMP52, YER084W, SPI1, ZRT1, THI4, ARN2, ARN1, COX23, SUC2, XBP1, RGI2, INO1, JEN1, RRP14, AHP1, YLR162W, SHH4, FRE1, TMA10, PHO84,
ERG5, YMR114C, SPG5, ADH2, KRE1, SPS19, YNL190W, YGP1, IDP3, LYS9, IZH4, ADH1, GSP2, SLK19, FAA1, FIT3, FDH1, GRE1, YIG1, PXA1, CIT3, YPR123C, CTR1, GDH3, ACS1,
YRO2, TIP1

Microarray analysis - WT vs TF Deletion (indirect evidence; Váchová 2004, PMID 15229222). Strain BY4742. Condition: Second acidic phase (day 21): Giant colonies grown on GM solid agar (1% yeast extract, 3% glycerol, 2% agar, 30 mM CaCl2) at room temperature; colonies harvested at day 21, corresponding to the second acidic phase. Genes positively regulated (69):
YCL042W, CIT2, ADY2, PRR2, MDH3, EFT2, YEL077C, YAT2, BNA6, POX1, CTT1, VPS62, SKN1, MPC3, TRR2, YIL165C, RGI2, YIL032C, OPI3, BAT2, JEN1, FOX2, PLN1, YLR152C, YLR162W,
CCC1, ECI1, ACO1, TMA10, HMG1, CAT2, ISF1, SPG4, SHH3, SIP5, SPG5, YMR253C, KRE1, BXI1, SPS19, YNL195C, YNL179C, MEP2, MLS1, COX5A, HEF3, CIT1, ATO2, EGO4, PEX11,
ADH1, ARG1, DCI1, YOR186W, FAA1, PUT4, HSP33, HSP32, YPL257W, ATG41, LSP1, CIT3, PDH1, ICL2, ACS1, ACH1, SIP4, ARG3, YRF1-8

Microarray analysis - WT vs TF Deletion (indirect evidence; Váchová 2004, PMID 15229222). Strain BY4742. Condition: Early first acidic phase (day 4): Giant colonies grown on GM solid agar (1% yeast extract, 3% glycerol, 2% agar, 30 mM CaCl2) at room temperature; colonies harvested at day 4, corresponding to the early first acidic phase. Genes positively regulated (43):
ELO2, SIT1, FIR1, RNR1, FTR1, YGR067C, MAL11, ARN1, ARG4, CUP1-1, ARP1, BAT1, YHR214W, SIM1, RGI2, URM1, INO1, ILV3, TDA4, MYO3, UTH1, THI73, PWP1, ILV5, SUR7,
FET3, SAS2, ADH6, RPL9B, HDA1, SMM1, TRM13, SHR5, YOR024W, LPX1, SRL1, YOR248W, MRS2, PUT4, ATP15, CBC2, TBF1, TIP1

Microarray analysis - wt vs TF overexpression (indirect evidence; Chua 2006, PMID 16880382). Condition: Cells grown in selective medium supplemented with 2% raffinose before induction with 2% galactose for 3 h. Genes negatively regulated (297):
PHO3, PHO5, YSY6, MBA1, OM14, ARO4, MRPS5, GEX1, CHA1, LEU2, LDB16, ADP1, PGK1, HSP30, ERS1, THI13, YDL241W, YDL177C, UGA3, SFA1, RAM1, COX9, KNH1, STP4, APC11,
RAD28, MIX14, PST2, MRH1, ARO3, RSM10, BAP3, HEM12, TPI1, DET1, SNF11, TPS2, SAC6, CCW22, KGD2, AHA1, ADR1, HTB1, HEM1, MRPL7, YDR239C, YDR248C, HSP78, HEL2, MSW1,
MHR1, ATP5, MRPL35, HXT7, MRP1, BCS1, PDR15, YHP1, PHO8, EMI2, STL1, YDR541C, SOM1, RML2, GLY1, RIP1, URA3, PMP2, GTT3, AFG3, GPA2, VHR2, DOT6, FTR1, GCG1,
SNO3, SNZ3, THI5, FRS2, MDJ1, BLM10, VTC2, GSY1, IGD1, RPL2A, CDC26, MRF1, PMA1, DPC29, RME1, YGR067C, PEX8, PHB1, PEX4, CAF130, YCH1, BNS1, NAS6, PHO81, YHB1,
MIC26, PEX21, ENO1, GND2, ARN1, WSC4, QCR10, TDA3, YHR033W, PIH1, FSH1, COX6, MSR1, HXT1, YHR140W, THP2, ENO2, FMO1, PHO12, CSS1, KGD1, QDR1, RPI1, XBP1, FMC1,
MAM33, FIS1, MMF1, MET30, SNL1, FAA3, YPS6, YJL218W, OPT1, SSY5, INO1, MEF2, GSH1, VTC4, SSC1, CYC1, PTK2, IME1, RSM26, ATP2, SRY1, JEN1, LOT5, MRP49, MRPL31,
HAP4, APE1, CWP2, CWP1, MDH1, OSI1, MNR2, YKL063C, IXR1, ATP7, MIC60, MRPL20, PTR2, GEX2, YCT1, YLL054C, SDH2, YLL032C, HSP104, COX17, DNM1, IZH3, COX12, YLR046C, MEF1,
CCW12, UPS2, MSS51, YLR257W, GSY2, HSP60, EXG1, YLR326W, NIT3, GRX8, FBP1, CSR1, COX8, PUN1, NDI1, ARG81, TCB3, SUR7, MRPL39, PLB2, PEX9, AAC1, FET3, MOT3, ISF1,
SRT1, AIM36, GCV2, CLN1, CUS1, COX7, FCP1, FET4, YMR321C, SNO2, SNZ2, THI12, RPD3, ATP11, ZIM17, MRPS18, CAF40, ERG24, ATG2, YTP1, PDR16, PPN2, YNL193W, PSD1, ALF1,
MPF1, FYV6, POL1, EOS1, POR1, COX5A, HHF2, ASI3, ACC1, MAN2, HXT11, HPF1, FRE7, SMF1, IZH4, AIM39, SPE2, CYT1, GYP1, THI80, GAC1, MCP1, ENV9, PNT1, YOR268C,
TPO4, DGK1, SPS4, SAM3, SAM4, CLN2, YPL245W, NIP100, MRPL40, SSU1, GLR1, YDC1, MOT1, DIG1, PMA2, SWI1, HST2, HAA1, CMR3, ATP20, AGC1, SDD4, AXL1, OPT2, FLO1,
YAR068W, PHO11, SRO77, YEL1, CMC2, COR1, ECM13, PIM1, ACH1, HTA2, EDS1, ATP3, GIP1, YRO2, BAP2, KHA1, PRY1, PRY3, MRPL8, IRC8, UBX6, YML100W-A

Microarray analysis - wt vs TF overexpression (indirect evidence; Chua 2006, PMID 16880382). Condition: Cells grown in selective medium supplemented with 2% raffinose before induction with 2% galactose for 3 h. Genes positively regulated (174):
YMC2, VID24, AMN1, PHO89, MAL32, PEX34, KAR4, FUS1, CIT2, RVS161, ADY2, SSK22, FIG2, HO, PRR2, PCL9, NRP1, RDI1, TMA17, YDL038C, GPM2, NRG1, RAD55, AFR1, RRP1,
SND1, GIC2, ARO10, IAT4, HPT1, TSA2, EUG1, HSP31, PAU10, DLD3, YEF1, YAT2, ERG28, SHC1, SPI1, DAK2, SEC53, PAU5, HSP12, PAU11, HXK2, ZIP2, HOS2, TOS3, PRM8,
AGA2, ECL1, RTS3, MGA1, MAL12, STE12, CHS7, SPO12, PEX18, OYE2, ERG9, PAU14, POT1, PRM5, COX5B, SGA1, CAB2, RNR3, PRM2, LYS1, PAU1, ASG7, YJL107C, SAG1, KCH1,
MNN14, SFC1, YJR096W, CPA2, PAU16, STE6, HYM1, RRN3, HOT13, GAP1, SRL3, BAS1, FRA1, PAU17, YEH1, YLR012C, NFG1, PDC1, ERG3, SIC1, RAX2, YLR108C, YPS1, YPS3, PDC5,
YLR152C, YLR156W, HMX1, BOP2, SST2, PAU4, YML131W, ERO1, ERG13, PRM6, PRP39, TSA1, ERG6, ERG5, SOK2, FMS1, ARG7, MSS11, DDR48, CIK1, ERG2, GAD1, SCW10, ADH6, PAU19,
PRM1, GOR1, AAH1, MLS1, MLF3, AQR1, MSG5, BOP3, SSN8, MVD1, AGA1, FRE4, PAU6, ENB1, YOL153C, GRE2, MCH4, NDJ1, ARG1, DDR2, YOL014W, TIR4, HMS1, IRC23, RRP36,
MPD1, YOR296W, SNC2, PDR10, AMF1, FIT3, USV1, AFT2, PRM3, GUP2, MF(ALPHA)1, OYE3, PRM4, YPR015C, KAR3, MET16, FRT2, PAU7, ROX3, MOH1, FIG1, AAC3, SIP4, CSH1

Microarray analysis - wt vs TF mutant (indirect evidence; Chua 2006, PMID 16880382). Condition: Cells grown in synthetic medium supplemented with 2% dextrose. Genes negatively regulated (233):
VID24, TKL2, TPS1, AGP2, RTC2, ARA1, SSE2, NPL4, VVS1, REI1, SDH8, HAB1, APE3, CHA1, ATG22, GRX1, ADP1, HSP30, THR4, TRX3, GIT1, THI13, GYP7, HBT1, CDC13,
AIT1, SFA1, COP1, YDL124W, TMA17, NPC2, GPM2, NTH1, GCV1, MIX14, PST2, CPP3, FMP16, TPS2, SED1, AFR1, CCW22, CPR1, HSP42, SDH4, COQ4, ADR1, YDR239C, AMD2, PMP3,
HXT7, HXT6, HXT3, GGA1, IAT4, TSA2, ITR1, APA2, HSP31, RIP1, TIR1, ZRG8, EDC2, PIC2, YER079W, SSA4, COX15, SPI1, BMH1, THI5, HSP12, IGD1, HXK1, YPS5, RMR1,
ATG1, RCK1, AMS1, GPG1, VPS73, OCH1, PNC1, NQM1, FMP48, CTT1, CLD1, TPO2, YGR201C, BNS1, SOL4, RIE1, SCW4, DFP4, WSC4, NEM1, SOD2, YHR022C, PCL5, SAE3, RTC3,
HXT5, GRE3, YHR138C, YHR213W, GUT2, OM45, RRT14, AYR1, RPI1, COX5B, RGI2, TIR3, MND2, GTT1, ATG36, YJL163C, FMP33, HSP150, TPH3, YJR084W, YJR096W, SOD1, JHD2, MCH2, APE1,
CWP2, CWP1, MSN4, PHD1, GPX1, PLN1, FMP46, GPT2, ECM4, PTR2, YCT1, HSP104, POM33, EMP46, GAL2, YPS1, TFS1, THI7, YLR345W, IKI3, MSC1, NDI1, TSL1, YML083C, CYB2,
GLO1, MVP1, PGM2, SPG4, SHH3, SWP1, ALD3, ALD2, PAI3, SIP18, ICY1, GAD1, HOR7, URA10, PRC1, SNO4, COS1, THI12, BXI1, PRM1, YTP1, NNR1, YNL195C, YNL194C, MDG1,
YGP1, TEP1, YNL115C, NCE103, PBI2, YNR064C, YNR066C, YNR071C, HXT17, YOL153C, PHM7, DDR2, TIR2, CRS5, HMS1, YOR062C, RTS2, ECM3, GCY1, BAG7, PNS1, DCS2, THI72, AIM41, RDL1,
YPK9, MUM3, ALD4, HSP32, SRP68, USV1, PEP4, RNY1, ALD6, IRC15, NCR1, ULA1, ATH1, THP3, TPO3, GPH1, GDB1, PSK1, UIP3, ATG8, PRX1, YBL029W, UGA2, GRX7, EDS1,
ZTA1, RFS1, YRO2, HSP26, PRY1, SDH9, MHP1, GIP2

Microarray analysis - WT vs TF Deletion (indirect evidence; Reimand 2010, PMID 20385592). Strain BY4741; S288C; R1158. Condition: Standard YPD conditions Dataset ewxtracted from The Longhorn Array Database (LAD). Transcription factor gene deletion. Genes negatively regulated (84):
PHO5, YPC1, YDR133C, YDR222W, HXT7, HXT6, YDR474C, PHO8, MNN1, KRE29, RGI1, YER158C, YER188W, RPO41, HSP12, AIP5, ZRT1, COX4, AGA2, TPO2, YGR139W, RIE1, SCW4, FSH1, SPS100,
TIR3, NRE1, REE1, RSF2, CWP1, MSN4, MMO1, PHD1, TOF2, YKR012C, PRY2, ENT4, OSW2, RAX2, GID11, THI7, GSY2, EXG1, SPH1, FKS1, STP3, FBP1, SKI2, TAF8, ZDS2,
YMR007W, PLB1, SPO20, RCH1, PGM2, NDE1, YGP1, LEU4, AGA1, YNR066C, PFK27, HMS1, NRT1, TCB1, THI72, FAA1, ALD4, YPL162C, GIP3, YPL136W, ALD6, SGF11, SKS1, BDH2, YAR068W,
PET9, REG2, YRO2, SEC18, AAC3, PRY1, NET1, YGR109W-A, YIL082W

Microarray analysis - WT vs TF Deletion (indirect evidence; Reimand 2010, PMID 20385592). Strain BY4741; S288C; R1158. Condition: Standard YPD conditions Dataset ewxtracted from The Longhorn Array Database (LAD). Transcription factor gene deletion. Genes positively regulated (132):
FES1, OPY1, TYR1, YPT10, TSC10, PHO89, RRP7, YCR050C, TRM8, GGC1, RPL35A, RDI1, RPL31A, SLC1, MRX9, GRX3, YDR327W, FCF1, CNL1, HPT1, SMT3, VMA8, RAD23, SMB1, ERG28,
ALD5, MET6, PUP3, UBC6, YER152C, TMT1, YFL068W, RPN11, YFR006W, VRG4, ARO2, LCL3, TIM21, COG2, PRE9, NAT2, YGR176W, ATF2, ZPR1, GOS1, CUP1-1, CUP1-2, YCK1, CRP1, OYE2,
YHR219W, LYS12, ARC15, ERG20, NNF1, MGM101, BAT2, ADD66, RPS27A, OAC1, MRT4, SED5, MLO50, SIC1, ICT1, ERG27, YLR101C, YLR108C, STM1, HCR1, SEC72, SFH1, NIT3, ILV5, REH1,
YML131W, MIX17, SOK2, CCS1, SAM37, ABF2, FDO1, YMR173W-A, SSO2, ROT1, DSK2, PRE5, RFA2, STB1, PDR17, GIS2, SSU72, DMA2, RAS2, GCD10, HHT2, HHF2, RPC34, LYS9, ENB1,
GRE2, YOL150C, DCP1, CDC33, HRP1, MCH4, PRE6, SFM1, HIR2, WHI2, CDC21, SER1, HIS3, YOR203W, WTM2, CAF20, YOR283W, RRG7, SCP1, OXR1, PRM4, HHO1, PEX25, LGE1, SWI1,
SPE3, BET2, KIN3, HHF1, HHT1, TIP1, RPL19A

Microarray analysis - wt vs TF overexpression (indirect evidence; Rossouw 2012, PMID 22042577). Strain S288c. Condition: 2-d-old cells. Genes negatively regulated (814):
YBR090C, VPS15, MMS4, VID24, AIM3, TPS1, ATG14, OPY1, AGP2, IRA1, RTC2, APD1, ICS2, COS111, LDH1, FTH1, NGR1, SDS24, ATG12, YBR225W, OM14, ERT1, THI2, VVS1, SPO23,
MTC4, MIC12, SDH8, BIT2, UBX7, SAF1, YBR284W, HAB1, YBR287W, PCA1, MAL33, FYV5, LRE1, GRX1, DFP3, SRD1, HSP30, SNT1, CTR86, ATG15, FUB1, PTC6, TRX3, HMRA2, AAD3,
AAD4, ADY3, GYP7, MFG1, HBT1, FMP45, YDL218W, RRI1, PRR2, YCX1, RTN2, SNF3, INH1, AIT1, DLD1, UGX2, STE7, MSH5, ATG9, CRD1, SRF1, SNA4, IWR1, YDL114W, ATG20,
TMA17, YDL109C, UBX3, MRK1, BDF2, COX9, MBP1, MCH1, STP4, GPR1, MPS1, MRX9, RPN4, ATP16, NTH1, RCR2, REG1, ENA5, YDR042C, NRG1, UBC5, RTR2, DOA4, FMP16, TPS2,
PET100, SPO71, ALT2, KIN1, YDR124W, SAC6, HSP42, SDH4, SND1, NUP42, RAV2, MFB1, COX20, YDR249C, RMD5, HSP78, YDR262W, DON1, TLD1, MTH1, MRX10, ZIP1, HRQ1, ATP5, PIB1,
TIM11, UBX5, CNL1, GGA1, MOR1, XRS2, ARH1, ATP17, SAC7, IAT4, DIT1, ARO80, CAD1, THI74, YDR444W, TSA2, JIP4, PEX29, SPG3, PSP1, GMC1, GRX2, URC2, SNA2, QCR7,
APA2, KRE28, HSP31, FIT1, YDR541C, YEL073C, RMD6, UTR5, PXP1, UBC8, GLC3, VAB2, FAA2, GPA2, YAT2, EDC2, PHM8, HVG1, MEI4, SAP1, PIC2, RRT13, RGI1, YER079W, DOT6,
SHC1, PRS2, AST2, SSA4, SWI4, SPR6, RSP5, YER137C, SPI1, YER158C, RAD4, DMC1, FMP10, TOG1, YFL064C, COS4, LAM5, FET5, RPO41, MIL1, RIM15, STE2, GAT1, HSP12, YFL012W,
MIC19, CMK1, AIP5, IGD1, ATG18, ROG3, PES4, QCR6, SAP155, RMD8, YPS5, HAP2, YGL235W, SHE10, VID30, MTC3, EDC1, VAM7, SIP2, POX1, MDS3, HOS2, IME4, COX13, COX4,
ATG1, YGL176C, PMR1, CUP2, AIM14, AMS1, RRT6, PCL10, SNT2, MON1, GPG1, TOS8, YGL081W, HSF1, OLE1, RIM8, PDR1, MPO1, PMC1, STF2, SEC9, YGR016W, DPC29, GSC2, NQM1,
TAM41, FMP48, MCO32, SPR3, GID10, YGR067C, ART5, YGR079W, CTT1, DRN1, SHY1, VSB1, YGR126W, YGR127W, YGR130C, ECL1, YGR153W, GTO1, QCR9, XKS1, YGR201C, TDA10, AMA1, MIC26, SPG1,
YGR237C, CPD1, SOL4, MGA1, RIE1, COQ6, RAD2, HUA1, BIO2, ARN1, YHL026C, SPO11, MCO14, DUR3, YLF2, YHL012W, HSE1, QCR10, GPA1, SOD2, YSC83, YHR033W, NEL1, COX6, YHR078W,
LAM4, HXT4, PAL2, KIC1, GRE3, YPT35, ANS1, SPL2, SPS100, YHR140W, LAM1, LIN1, TDA11, ATG7, CTR2, STB5, SSP1, MDM31, NVJ1, AIM18, AIM46, SMN1, SKN7, POT1, GUT2,
ATG32, OM45, POG1, RPI1, HOS4, PFK26, SLM1, YIL102C, XBP1, SGA1, FYV10, YIL089W, AIM19, RCI37, SPO22, YIL060W, YIL055C, PCL7, PIG2, PKP1, CST6, EMA17, ATG45, VID28, VLD1,
YIR016W, MET28, YAP5, MGA2, GTT1, REE1, HXT8, CBP1, YJL206C, YJL193W, ATG36, RBH1, ASG7, QCR8, TPK1, YJL163C, FMP33, FBP26, DAS1, SMT1, YAK1, YJL132W, AIM23, TRK1, PBS2,
GSM1, GSH1, PET130, BBC1, CYR1, MHO1, RAV1, RAD26, MLO127, HIT1, YJR056C, PTK2, MNN14, TOR1, AIM24, TMH11, YJR115W, ATP2, IML1, YJR149W, DAN4, YJR154W, AAD10, YKL222C, ZRT3,
KKQ8, YKL162C, NNR2, SDH1, MRP8, SDH3, RCI50, RMA1, DGR2, HAP4, YKL107W, YPF1, MTC2, MBR1, YKL091C, CUE2, CYT2, MDH1, STB6, OSI1, YKL070W, LPX2, RGT1, SKA1, CDC16,
SPT23, ATP7, YKR005C, FOX2, FPT1, MIC60, HEL1, YKR018C, IRS4, ALY1, SPO14, PLN1, FMP46, HFL1, GLG1, ECM4, TGL4, ESL2, UBP11, YLL056C, FRE6, ATG10, SDH2, VPS13, HSP104,
KNS1, COX19, SPO75, YLR001C, GAT3, YLR030W, YLR031W, COX12, YLR046C, FRE8, MLO50, NRS1, OSW2, GAL2, SUL2, APC9, CLF1, YLR125W, NHA1, GID11, PCD1, YLR152C, SHH4, PUS5, UPS2,
TAG1, RFX1, YLR177W, TFS1, SKG3, ATG26, CRR1, TOP3, VPS34, IRC20, NDL1, HAP1, YLR257W, GSY2, BOP2, PUT7, ECI1, MEC3, ATP14, YLR297W, CDC25, ATG39, TMA10, ATG33, STP3,
ART10, COX8, BDF1, DCK1, ATG17, TUS1, GMC2, NGK1, FMP27, YML131W, ERO1, MSC1, NGL3, NAB6, TSL1, ARG81, ATP18, SMA2, CAT2, YAP1, GIS4, VRL1, SPO20, PEX9, MAC1,
RSF1, EIS1, RCH1, YET2, STV1, AAC1, ISF1, YMR084W, YMR085W, YMR090W, SRT1, YPK2, PGM2, SPG4, HFD1, YMR114C, SHH3, EPO1, GID8, GAT2, PSO2, RIM11, SIP5, YMR155W, ATG16,
CVM1, PAH1, ALD3, ALD2, DDR48, PAI3, SIP18, FPY1, YMR181C, RTP1, SPG5, ICY1, YMR196W, RAD14, YMR206W, SKY1, GAD1, GTO3, MLO1, YMR253C, COX7, ROY1, TPS3, YMR262W, YMR265C,
PRM15, CAT8, GSR1, UBP15, FKS3, ELP6, TGL3, SNO4, ERR3, AAD14, BXI1, MRX6, BSC4, LTO1, RTC4, ATG2, YTP1, YNL234W, ATG4, VID27, SPS18, NNR1, SLZ1, YNL195C, YNL193W,
TDA7, YNL165W, CUZ1, MPF1, YNL115C, MET4, MIC27, YNL092W, TOP2, APJ1, COX5A, YNL040W, YNL033W, YNL011C, CIT1, ATO2, SWM2, FPK1, YNR068C, BSC5, CSS3, ZPS1, GRE2, RTC1, PKH2,
HAL9, DUF1, PHM7, ATG19, IRA2, AVO1, ATP19, DSC2, MAM3, AIM39, RRT8, PSK2, YOL036W, YOL024W, IRC10, IZH2, RTS1, YOR019W, AHC1, CIN5, SHE4, PEP12, GLO4, IRC23, TMC1,
CYT1, RTS2, TCB1, YOR097C, CRC1, VAM3, AZF1, BAG7, SFL1, MDM32, ATG40, PNS1, YRR1, YRM1, DCS2, MPC54, GAC1, DCI1, GSP2, YOR186W, SPR1, SAS5, SPR2, AIM41, RCN2,
DSC3, MCP1, DGA1, HRK1, RDL1, YOR289W, YOR292C, FAA1, LDB19, PDR10, MNE1, PIP2, YOR365C, GPB1, RDR1, FRE3, FIT3, FRE5, YOR389W, PAU21, YPL278C, YPL277C, ATP15, PLC1, CUB1,
YPL257W, ATG41, YPL247C, ENV7, GRE1, FMP40, PGC1, CSM4, UIP4, MRX4, ATG29, SET6, YPL162C, PRM4, MKK2, SPP1, ISU1, RDS2, GDE1, CQD1, DPC25, ATG21, YDC1, ATP4, YPL077C,
YTA6, CWC27, MFM1, LGE1, LEE1, YPL039W, PMA2, SMA1, RAD1, ECM23, AEP3, HAA1, ATP20, SDD4, CSR2, TIP41, PUF2, ATG11, JID1, ASA1, SUA7, NVJ2, TMH18, GLD1, HOB2,
YPR127W, URN1, PIN3, NCA2, CUR1, GPH1, GDB1, ATG13, QCR2, BDH2, GPB2, ACS1, OAF1, AIM2, FUN19, GIP4, PSK1, FUN14, UIP3, KTD1, DFP2, PKC1, ATP1, MRX3, HOI1,
ATG8, SEF1, PRX1, SEC17, MOH1, COR1, PET9, YBL029W, ETR1, EDS1, ATP3, GIP1, REG2, RFS1, YBR053C, YRO2, MUM2, CNM1, HSP26, KHA1, TOK1, ALY2, TAX4, IML2, PRY1,
ICS3, YJL070C, MPM1, IKS1, UBX6, SDH9, LOH1, SNX4, YBR219C, YCL012C, YCR108C, YEL076C, RRT15, GIP2

Microarray analysis - wt vs TF overexpression (indirect evidence; Rossouw 2012, PMID 22042577). Strain S288c. Condition: 2-d-old cells. Genes positively regulated (312):
LYS2, GRS1, ADH5, RPS9B, ENP1, HIS7, ARO4, DUT1, CTP1, MAL32, SPB1, APA1, SRO9, ILV6, ELO2, THR4, PWP2, RSA4, PHO13, SSB1, DTD1, NHP2, GGC1, RPL41A, RPC53,
NOP14, RPP1B, QRI1, RPL13A, SLC1, PRM7, BSC1, NOP1, RPL4B, SES1, RPS11A, KRS1, RLI1, TRM82, LYS4, EXG2, ASP1, UTP4, YDR341C, TRP4, UTP5, URH1, RPS17B, PAD1, DLD3,
HPA3, RPL12A, MAK10, GLY1, UTR2, SNU13, URA3, TMA20, PRO3, SAH1, HOM3, HIS1, RPL34A, SER3, ILV1, PTC2, TRP2, RPS8B, NSA2, RPS26B, RPL22B, FRS2, WWM1, SPB4, LOC1,
IRC7, MIG2, ARO8, ROK1, SUT1, ARI1, ARO2, RPL9A, SCS3, PRP43, ARC1, MF(ALPHA)2, DBP3, YGL039W, CGR1, SCW11, TRP5, BUD9, YGR054W, ERG25, SLX9, VAS1, ASN2, UTP8, RPL24B,
PTI1, TIF4631, ATF2, TYS1, CRH1, ADE3, SER2, RPS0A, MES1, EFG1, RPL14B, ERG11, ARD1, DED81, YHR020W, THR1, INM1, CIC1, PAN5, RRP3, GAR1, DCD1, IMP3, RIX1, IMD2,
NIT1, SUC2, PAN6, POR2, LYS12, UTP25, THS1, RPS24B, GPP1, TIM44, YVH1, LYS1, ACO2, PHO90, RPS22A, RPL17B, URA2, ALB1, RPE1, UTP10, NOP9, SUI2, ESS1, MDE1, BNA1,
HAM1, LIA1, BNA2, RPL43B, URA8, PGU1, URA1, TRP3, EAP1, EBP2, MCD4, AAT1, HOT13, TEF4, SFK1, MAE1, TCD2, URB1, MRT4, GCN3, RPL40B, SSA2, DPS1, YEH1, SOF1,
RLP24, SDO1, ERG3, SHM2, FRS1, TML25, DIP2, ACS2, DPH5, CBF5, SAM1, EMG1, PWP1, NOP56, UTP13, NEJ1, DBP9, DIC1, ILV5, ELO3, DUS3, RPL31B, UTP21, URA4, TDA5,
IMD3, TSR2, RPS1A, RPL6B, ERG13, ATR1, URA5, YML096W, HMG1, RPL6A, IMD4, RPS18B, OST6, ERG6, PLB2, HXT2, ERG5, ERB1, ARG7, UTP15, RRB1, TIF34, SSO2, RPL36A, ERG2,
ERG12, GAS3, GUA1, RPS10B, DSK2, HAS1, ADE4, SCW10, NIP1, RPL18B, CRS1, SSB2, SPS19, NRK1, DBP2, CYB5, RNH201, GCD10, NOP2, MVD1, LYS9, NOG2, ESF2, DSE4, HPF1,
TRM11, RPS19A, RPL18A, WRS1, BRX1, GPD2, ARG1, NOP12, NRT1, LEU9, ORT1, RPS28A, GLN4, HIS3, NOC2, HES1, PUS7, SEC63, YTM1, RPS10A, NOP58, PRO2, PRT1, FIT2, SAM4,
DIP5, ALG5, NEW1, PUS1, NIP7, CDC60, IDI1, NOG1, RPS9A, ALD6, ERG10, RRP12, TIF5, YMC1, ARO7, TKL1, RRP9, ASN1, TIF3, DPM1, RBG1, FUN12, MAK16, YAT1, BNA4,
ILS1, PRS4, URA7, NCL1, HMT1, RPS11B, RPG1, AAC3, ARG3, PRY3, UTP18, LYS21
